retinol palmitate
Rattus norvegicus, Comparative Toxicogenomics Database, MeSH C014794

Retinol palmitate results in increased expression of mRNA:
- Mmp9 (PMID 17164434)
- Scarb1 (PMID 17299104)

Retinol palmitate results in increased activity of protein:
- Cat (PMID 20679000)

Interactions in context:
- retinol palmitate promotes the reaction [EP300 protein binds to MMP9 protein] (PMID 17164434)
- retinol palmitate promotes the reaction [RARA protein binds to MMP9 protein] (PMID 17164434)

Effects on cell and tissue processes:
- retinol palmitate results in increased apoptotic process, in Colon, Cell Line, Tumor (PMID 9285252)
- retinol palmitate results in increased cell differentiation, in Colon, Cell Line, Tumor (PMID 9285252)
- retinol palmitate results in decreased cell population proliferation, in Colon, Cell Line, Tumor (PMID 9285252)
- retinol palmitate inhibits the reaction [Doxorubicin results in increased membrane lipid catabolic process], in Heart, Cell Membrane (PMID 8470886)
- retinol palmitate inhibits the reaction [Doxorubicin results in increased membrane lipid catabolic process], in Brain, Cell Membrane (PMID 8470886)
- retinol palmitate inhibits the reaction [Vitamin E deficiency results in increased membrane lipid catabolic process], in Brain (PMID 6650302)
- retinol palmitate inhibits the reaction [Vitamin E deficiency results in increased membrane lipid catabolic process], in Kidney (PMID 6650302)
- retinol palmitate inhibits the reaction [Vitamin E deficiency results in increased membrane lipid catabolic process], in Liver (PMID 6650302)
- [laquinimod analog affects retinoid metabolic process] which results in decreased abundance of retinol palmitate, in Liver (PMID 28433708)
- [laquinimod analog affects retinoid metabolic process] which results in decreased abundance of retinol palmitate, in Serum (PMID 28433708)
- [laquinimod analog affects retinoid metabolic process] which results in increased abundance of retinol palmitate, in Kidney (PMID 28433708)
- [PCB 180 results in increased retinoid metabolic process] which results in increased abundance of retinol palmitate, in Kidney (PMID 33992733)
- [tasquinimod analog affects retinoid metabolic process] which results in decreased abundance of retinol palmitate, in Liver (PMID 28433708)
- [tasquinimod analog affects retinoid metabolic process] which results in decreased abundance of retinol palmitate, in Serum (PMID 28433708)
- [tasquinimod analog affects retinoid metabolic process] which results in increased abundance of retinol palmitate, in Kidney (PMID 28433708)
